Pathway figure: Pyroptosis as a candidate therapeutic target for Alzheimer’s disease
Paper: Pyroptosis as a candidate therapeutic target for Alzheimer’s disease. Yuehua Huang, et al. Front Aging Neurosci. 2022;14:996646. PMC9520296, F2
Text mining of the figure suggests these Homo sapiens genes: ABO, IL1B, GSK3B, MAF, NLRP3, GSDMD, TIGAR
Text mining of the figure suggests these Mus musculus genes: Abo, Gsk3b, Maf, Nlrp3, Gsdmd, Tigar, sch

Caption: Relationship between NLRP3-dependent pyroptosis and Alzheimer’s disease. Aβ deposition and Tau hyperphosphorylation are the main pathological features of AD, and Aβ and Tau in turn can induce neuronal pyroptosis and neuroinflammation, thus promoting AD progression. Aβ promotes pyroptosis by activating the NLRP3-caspase-1-GSDMD axis. Besides Aβ promotes K + efflux, which triggers NLRP3 inflammasome activation and subsequent pyroptosis. ASC can bind to Aβ to form ASC-Aβ, which promotes pyroptosis by activating NLRP3 inflammasome. Tau and Aβ inhibit immunophagocytosis of M2 microglia, promote M1 microglia polarization, and induce sustained neuroinflammation. Palonosetron and Methyllycaconitine inhibit 5-HT3R and α7-nAChR, respectively, which promotes microglia M2 polarization while inhibiting NLRP3 inflammasome expression. NF-κB activates and promotes miR-146a-5p transcription, which inhibits TIGAR expression, ultimately leading to ROS occurrence and promoting NLRP3 activation. DJ-1 promotes nuclear translocation of NRF2 and inhibits ROS production, thereby suppressing NLRP3 activation. FSK, STZ promote NLRP3 inflammasome expression. MCC950, SH, L7, U50488H, SCH inhibit NLRP3 and attenuate neuronal pyroptosis. AF activates AMPK/GSK3β pathway, thus downregulating NLRP3 expression. LiCl, YZFDF, AcYVAD-CMK, AAV9-siRNA inhibit caspase-1 activation, thereby inhibiting neuronal pyroptosis. Mafenide derivatives, miRNA-22 inhibit GSDMD, thereby inhibiting neuronal pyroptosis. Aβ, β-amyloid; Tau, Tau protein; AD, Alzheimer’s disease; NLRP3, NLR family pyrin domain-containing 3; ASC, Apoptosis-associated speck-like Protein; ASC-Aβ, Complex ASC-Aβ; NF-κB, Nuclear factor kappa β; TIGAR, TP53-induced glycolysis and apoptosis regulator; ROS, Reactive oxygen species; DJ-1, DJ-1 gene; NRF2, Nuclear factor E2-related factor 2; FSK, Forskolin; STZ, Streptozotocin; MCC950, NLRP3 inflammasome inhibitor; SH, Sodium houttuyfonate; L7, N-salicyloyl tryptamine derivatives; U50488H, k-opioid receptor agonist; SCH, Schisandrin; AF, Amentoflavone; AMPK, AMP-activated protein kinase; GSK3β, Glycogen synthase kinase-3beta; liCl, Lithium chloride; YZFDF, Yi-Zhi-Fang-Dai formula; AcYVAD-CMK, Caspase-1 inhibitor; 5-HT3R, Serotonin 3 receptor; α7-nAChR, α7 nicotinic Ach receptor.
